# MYO1B
Type: protein
Organism: Homo sapiens
Identifier: O43795
Protein name: Unconventional myosin-Ib

Curated causal relations that act on it:
EPHB2 (Ephrin type-B receptor 2) up-regulates the activity of MYO1B by phosphorylation.
  Evidence (PMID 26195670; Homo sapiens): EphB2 kinase activity is required for Myo1b-EphB2 interaction and induced Myo1b phosphorylation.